Organism: Bradyrhizobium sp. (strain ORS 278)

Sub-pathway: L-seryl-tRNA(Sec) from L-serine and tRNA(Sec)
Step 1 of 1: Serine--tRNA ligase, gene serS (BRADO4044), UniProt A4YV70, EC 6.1.1.11
  tRNA(Ser) + L-serine + ATP = L-seryl-tRNA(Ser) + AMP + diphosphate + H(+) [RHEA:12292]
  tRNA(Sec) + L-serine + ATP = L-seryl-tRNA(Sec) + AMP + diphosphate + H(+) [RHEA:42580]
  Location: Cytoplasm
  Evidence for the pathway: by sequence model

Pathway: selenocysteinyl-tRNA(Sec) biosynthesis (aminoacyl-trna biosynthesis) in Bradyrhizobium sp. (strain ORS 278).
